hymexazol
Rattus norvegicus, Comparative Toxicogenomics Database, MeSH C531211

Hymexazol results in increased expression of mRNA:
- Bax, Mapk8 (PMID 35773501)

Hymexazol results in decreased expression of mRNA:
- Bcl2 (PMID 35773501)

Hymexazol results in increased expression of protein:
- Casp3 (PMID 35773501)

Hymexazol results in decreased activity of protein:
- Cat (PMID 35773501)

Effects on cell and tissue processes:
- hymexazol results in decreased cell redox homeostasis, in Brain, Cerebral Cortex, Neostriatum (PMID 35773501)
- hymexazol results in increased membrane lipid catabolic process, in Brain, Cerebral Cortex, Neostriatum (PMID 35773501)
- hymexazol results in increased reactive gliosis, in Brain, Cerebral Cortex, Neostriatum (PMID 35773501)
